# Oxoglutaric acid
Organism: Homo sapiens

Receptors in cell-cell communication lists:
- OXGR1 (2-oxoglutarate receptor 1): listed by MEBOCOST, MetaLinksDB; metabolite receptor; metabolite activation; metabolite binding; score 949